A compound

Properties
Formula: C6H7N5
Exact mass: 149.0701
Mol weight: 149.15

The compound described above: 3-Methyladenine
KEGG compound C00913

Cross-references
CAS: 5142-23-4
PubChem: 4168
ChEBI: 38635
PDB-CCD: ADK[PDBj]
NIKKAJI: J80.961F
